Organism: Bacillus subtilis 168
Source: SubtiWiki

Genes in order:
1. infC (BSU_28870): initiation factor IF-3
2. rpmI (BSU_28860): ribosomal protein L35 (bL35)
3. rplT (BSU_28850): ribosomal protein L20 (bL20)
4. ysdA (BSU_28840): unknown

Termination: rplT
Negative regulation: stringent response

Operon: infC to ysdA operon
